Relations of Homo sapiens GLRA1 in PhosphoSitePlus, through Pathway Commons

GLRA1 has its phosphorylation controlled by MAPK1 [PMID 31433808, 32579955]; MAPK3 [PMID 31433808, 32579955].